RPSA
Organism: Homo sapiens

Complexes listed under this subunit:
1. HT_SC_Cluster196: RPSA, STAG2, STAG1, STAG3 [Compleat]
2. HT_DM_Cluster28: NARS1, DNAJA2, AHSA1, LDHA, MT-CO2, LDHB, LDHC, RPSA, PKM, UQCRC2, PKLR, DNAJA1, CCT6A, RAP1B, RAP1A, LDHAL6A, UEVLD, DNAJA4, CCT6B, LDHAL6B [Compleat; PMID 22036573]